MEFV (Homo sapiens): relations recorded in PhosphoSitePlus

MEFV has its phosphorylation controlled by PKN1 [PMID 15934090, 24048523, 27030597, 27251275, 27270401, 36223753 and 3 more]; PKN2 [PMID 15934090, 24048523, 27030597, 27251275, 27270401, 36223753 and 3 more].